[AQ27] Schematic diagram of NFKB activation circuits and oxygen-signaling mechanisms in hyperoxia
Oxygen-sensing mechanisms and the regulation of redox-responsive transcription factors in development and pathophysiology. John J Haddad. Respir Res. 2002;3(1):26-26. PMC150511, F9

[AQ27] Schematic diagram of NF-κB activation circuits and oxygen-signaling mechanisms in hyperoxia. Blocking reduction of oxidized glutathione (GSSG) to GSH, by 1,3-bis-(2-chloroethyl)-1-nitrosourea (BCNU), leads to increasing intracellular stores of GSSG, a potent inhibitor of NF-κB transcription factor DNA binding. The pathway leading to the formation of GSH by the action of γ-glutamylcysteine synthetase (γ-GCS) is blocked by L-buthionine-(S,R)-sulfoximine (BSO), inducing an irreversible inhibition of NF-κB activation. ROS are key components of the pathways leading to the activation of NF-κB, whose binding activity is obliterated by N-acetyl-L-cysteine (NAC) and pyrrolidine dithiocarbamate (PDTC), potent scavengers of ROS. Although NAC elevates [GSH], it is unknown whether this mechanism induces NF-κB activation independently from the antioxidant effects of this inhibitor. PDTC elevates GSSG concentration by GSH oxidation, a pro-oxidant effect characteristic of dithiocarbamates, thereby mediating NF-κB inhibition. Upon NF-κB DNA binding, cascades of hyperoxia-responsive genes are activated, which have the potential to modulate cellular response to oxidative injury.

Text mining of the figure suggests these Homo sapiens genes: NLRP1, NFKB1
